Glycolysis in Thermosynechococcus vestitus (strain NIES-2133 / IAM M-273 / BP-1)

Class: Carbohydrate degradation

Sub-pathway: D-glyceraldehyde 3-phosphate and glycerone phosphate from D-glucose
Step 2 of 4: Glucose-6-phosphate isomerase, gene pgi (tll0717), UniProt Q8DKY2, EC 5.3.1.9
  alpha-D-glucose 6-phosphate = beta-D-fructose 6-phosphate [RHEA:11816]
  Location: Cytoplasm
  Evidence for the pathway: by sequence model
Step 3 of 4: ATP-dependent 6-phosphofructokinase, gene pfkA (tll1316), UniProt Q8DJB1, EC 2.7.1.11
  beta-D-fructose 6-phosphate + ATP = beta-D-fructose 1,6-bisphosphate + ADP + H(+) [RHEA:16109]
  Cofactors: Mg(2+)
  Location: Cytoplasm
  Evidence for the pathway: by sequence model

Sub-pathway: D-glyceraldehyde 3-phosphate from glycerone phosphate
Step 1 of 1: Triosephosphate isomerase, gene tpiA (tlr0966), UniProt Q8DKA0, EC 5.3.1.1
  D-glyceraldehyde 3-phosphate = dihydroxyacetone phosphate [RHEA:18585]
  Location: Cytoplasm
  Function: Involved in the gluconeogenesis. Catalyzes stereospecifically the conversion of dihydroxyacetone phosphate (DHAP) to D-glyceraldehyde-3-phosphate (G3P).
  Evidence for the pathway: by sequence model

Sub-pathway: pyruvate from D-glyceraldehyde 3-phosphate
Step 2 of 5: Phosphoglycerate kinase, gene pgk (tll2268), UniProt Q8DGP7, EC 2.7.2.3
  (2R)-3-phosphoglycerate + ATP = (2R)-3-phospho-glyceroyl phosphate + ADP [RHEA:14801]
  Location: Cytoplasm
  Evidence for the pathway: by sequence model
Step 3 of 5: 2,3-bisphosphoglycerate-independent phosphoglycerate mutase, gene gpmI (tlr0151), UniProt P59177, EC 5.4.2.12
  (2R)-2-phosphoglycerate = (2R)-3-phosphoglycerate [RHEA:15901]
  Cofactors: Mn(2+)
  Function: Catalyzes the interconversion of 2-phosphoglycerate and 3-phosphoglycerate.
  Evidence for the pathway: by sequence model
Step 4 of 5: Enolase, gene eno (tlr0658), UniProt Q8DL40, EC 4.2.1.11
  (2R)-2-phosphoglycerate = phosphoenolpyruvate + H2O [RHEA:10164]
  Cofactors: Mg(2+)
  Location: Cytoplasm. Secreted. Cell surface
  Function: Catalyzes the reversible conversion of 2-phosphoglycerate (2-PG) into phosphoenolpyruvate (PEP). It is essential for the degradation of carbohydrates via glycolysis.
  Evidence for the pathway: by sequence model
